MNXR136779: Geranylgeranyl diphosphate:sn-glyceryl phosphate geranylgeranyltransferase

Reaction: diphosphate + sn-3-O-(geranylgeranyl)glycerol 1-phosphate = sn-glycerol 3-phosphate + (2E,6E,10E)-geranylgeranyl diphosphate
Mass and charge balanced.
EC numbers: 2.5.1.41 (phosphoglycerol geranylgeranyltransferase)

The same reaction in each source database:
- ModelSEED rxn11998 (Geranylgeranyl diphosphate:sn-glyceryl phosphate geranylgeranyltransferase; R04158): Glycerol-3-phosphate + Geranylgeranyl diphosphate = PPi + H+ + sn-3-O-(Geranylgeranyl)glycerol 1-phosphate
